Wfdc17: innate immunity interactions
Curated in InnateDB. Organism: Mus musculus.

Crebbp interacts with Wfdc17 (physical association; Wfdc17 dna). chromatin immunoprecipitation assay, microglial cell, brain, PMID 20709948
Ep300 interacts with Wfdc17 (physical association; Wfdc17 dna). chromatin immunoprecipitation assay, microglial cell, brain, PMID 20709948
Sfpi1 interacts with Wfdc17 (transcriptional regulation; Wfdc17 dna). chromatin immunoprecipitation array, macrophage, ascites, PMID 20709948